Crosslinking of collagen fibrils

Organism: Homo sapiens
Source: Reactome R-HSA-2243919; GO: collagen fibril organization (GO:0030199)

After removal of the N- and C-procollagen propeptides, fibrillar collagen molecules aggregate into microfibrillar arrays, stabilized by covalent intermolecular cross-links. These depend on the oxidative deamination of specific lysine or hydroxylysine residues in the telopeptide region by lysyl oxidase (LOX) with the subsequent spontaneous formation of covalent intermolecular cross-links (Pinnell & Martin 1968, Siegel et al. 1970, 1974, Maki 2009, Nishioka et al. 2012). Hydroxylysine is formed intracellularly by lysine hydroxylases (LH). There are different forms of LH responsible for hydroxylation of helical and telopeptide lysines (Royce & Barnes 1985, Knott et al.1997, Takaluoma et al. 2007, Myllyla 2007). The chemistry of the cross-links formed depends on whether lysines or hydroxylysines are present in the telopeptides (Barnes et al. 1974), which depends on the proportion of collagen lysines post-translationally converted to hydroxylysine by LH. The lysine pathway predominates in adult skin, cornea and sclera while the hydroxylysine pathway occurs primarily in bone, cartilage, ligament, tendons, embryonic skin and most connective tissues (Eyre 1987, Eyre & Wu 2005, Eyre et al. 2008). Oxidative deamination of lysine or hydroxylysine residues by LOX generates the allysine and hydroxyallysine aldehydes respectively. These can spontaneously react with either another aldehyde to form an aldol condensation product (intramolecular cross-link), or with an unmodified lysine or hydroxylysine residue to form intermolecular cross-links.
The pathway of cross-linking is regulated primarily by the hydroxylation pattern of telopeptide and triple-helix domain lysine residues. When lysine residues are the source of aldehydes formed by lysyl oxidase the allysine cross-linking pathway leads to the formation of aldimine cross-links (Eyre & Wu 2005). These are stable at physiological conditions but readily cleaved at acid pH or elevated temperature. When hydroxylysine residues are the source of aldehydes formed by lysyl oxidase the hydroxyallysine cross-linking pathway leads to the formation of more stable ketoimine cross-links.
Telopeptide lysine residues can be converted by LOX to allysine, which can react with a helical hydroxylysine residue forming the lysine aldehyde aldimine cross-link dehydro hydroxylysino norleucine (deHHLNL) (Bailey & Peach 1968, Eyre et al. 2008). If the telopeptide residue is hydroxylysine, the hydroxyallysine formed by LOX can react with a helical hydroxylysine forming the Schiff base, which spontaneously undergoes an Amadori rearrangement resulting in the ketoimine cross link hydroxylysino 5 ketonorleucine (HLKNL). This stable cross-link is formed in tissues where telopeptide residues are predominanly hydroxylated, such as foetal bone and cartilage, accounting for the relative insolubility of collagen from these tissues (Bailey et al. 1998). In bone, telopeptide hydroxyallysines can react with the epsilon-amino group of a helical lysine (Robins & Bailey 1975). The resulting Schiff base undergoes Amadori rearrangement to form lysino-hydroxynorleucine (LHNL). An alternative mechanism of maturation of ketoimine cross-links has been reported in cartilage leading to the formation of arginoline (Eyre et al. 2010).
These divalent crosslinks greatly diminish as connective tissues mature, due to further spontaneous reactions (Bailey & Shimokomaki 1971, Robins & Bailey 1973) with neighbouring peptides that result in tri- and tetrafunctional cross-links. In mature tissues collagen cross-links are predominantly trivalent. The most common are pyridinoline or 3-hydroxypyridinium cross-links, namely hydroxylysyl-pyridinoline (HL-Pyr) and lysyl-pyridinoline (L-Pyr) cross-links (Eyre 1987, Ogawa et al. 1982, Fujimoto et al. 1978). HL-Pyr is formed from three hydroxylysine residues, HLKNL plus a further hydroxyallysine. It predominates in highly hydroxylated collagens such as type II collagen in cartilage. L-Pyr is formed from two hydroxylysines and a lysine, LKNL plus a further hydroxyallysine, found mostly in calcified tissues (Bailey et al. 1998). Trivalent collagen cross-links can also form as pyrroles, either Lysyl-Pyrrole (L-Pyrrole) or hydroxylysyl-pyrrole (HL-Pyrrole), respectively formed when LKNL or HLKNL react with allysine (Scott et al. 1981, Kuypers et al. 1992). A further three-way crosslink can form when DeH-HLNL reacts with histidine to form histidino-hydroxylysinonorleucine (HHL), found in skin and cornea (Yamauchi et al. 1987, 1996). This can react with an additional lysine to form the tetrafunctional cross-link histidinohydroxymerodesmosine (Reiser et al. 1992, Yamauchi et al. 1996).
Another mechanism which could be involved in the cross-linking of collagen IV networks is the sulfilimine bond (Vanacore et al. 2009), catalyzed by peroxidasin, an enzyme found in basement membrane (Bhave 2012).
To improve clarity inter-chain cross-linking is represented here for Collagen type I only. Although the formation of each type of cross-link is represented here as an independent event, the partial and random nature of lysine hydroxylation and subsequent lysyl oxidation means that any combination of these cross-linking events could occur within the same collagen fibril .
PMID: 4447620, 22453058, 20363745, 1567360, 1237296, 3931636, 1348714, 4722452, 19729652, 7138535, 8604983, 11945908, 19283672, 4531019, 18442706, 17516569, 5474144, 9883973, 17289364, 5723342, 22842973, 9065774, 728134, 3626870, 3624221, 5246001

Parent pathway: Assembly of collagen fibrils and other multimeric structures

Steps, following the curated links (steps without a link are placed after those that make their inputs):

1. Prolysyl oxidase activation
Prolysyl oxidases -> Lysyl oxidases + Lysyl oxidase propeptides
Takes place in: extracellular region
Enzyme or catalyst: Procollagen C-proteinases, metalloendopeptidase activity (EC 3.4.24.-)
Lysyl oxidase (LOX) is secreted to the extracellular space in an inactive, proenzyme form (proLOX). This is proteolytically cleaved between Gly168 and Asp169 generating the mature 32-kDa enzyme. The activating proteinase is Bone morphogenetic protein 1 (BMP1), also called Procollagen C-proteinase (Cronshaw et al. 1995, Panchenko et al. 1996). Other extracellular proteases, including the BMP1 variant mammalian tolloid, tolloid-like (TLL) 1 and TLL2 proteases cleave proLOX at the correct physiological site but with lower efficiency (Uzel et al. 2001).
Where:
  Prolysyl oxidases = any of LOX(22-417), LOXL1(26-574), LOXL2, LOXL3, LOXL4
  Lysyl oxidases = any of LOX, LOXL1, LOXL2(?-774), LOXL3(?-753), LOXL4(?-756)
  Lysyl oxidase propeptides = any of LOX(22-168), LOXL1(26-95), LOXL2(26-?), LOXL3(26-?), LOXL4(25-?)
  Procollagen C-proteinases = any of BMP1, TLL1, TLL2:PCPE1
  TLL2:PCPE1 = complex of PCOLCE, TLL2
PMID: 7864821, 8636146, 11313359
Leads to: step 2, step 9

2. Formation of hydroxyallysine by LOX
H2O + O2 + Collagen type I fibril + Collagen type I fibril with free hydroxylysines -> Collagen type I fibril with hydroxyallysines + H2O2 + NH3
Takes place in: extracellular region
Enzyme or catalyst: Lysyl oxidases:Cu2+, protein-lysine 6-oxidase activity (EC 1.4.3.13)
Hydroxylysines residues can be converted to hydroxyallysines by lysyl oxidase. In this representative reaction a single hydroxylysine residue in each collagen chain is shown as converted to hydroxyallysine (Pinnell et al. 1968, Siegel 1979).
Where:
  Lysyl oxidases:Cu2+ = complex of Lysyl oxidases, Cu2+
PMID: 41816, 5246001
Leads to: step 6, step 3

3. Formation of hydroxylysino-5-ketonorleucine cross-links
Collagen type I fibril with hydroxyallysines + Collagen type I fibril -> Collagen type I fibrils with hydroxylysino-5-ketonorleucine crosslinks
Takes place in: extracellular region
Hydroxyallysine and hydroxylysine can react forming the Schiff base, which spontaneously undergoes an Amadori rearrangement resulting in the ketoimine cross-link hydroxylysino-5-ketonorleucine (HLKNL). This is much more stable than the aldimine crosslinks (Bailey et al. 1998).
Where:
  Collagen type I fibrils with hydroxylysino-5-ketonorleucine crosslinks = complex of Collagen type I fibril, Collagen type I fibril with hydroxylysino-5-ketonorleucine crosslinks
PMID: 9883973, 3992061, 1348714
Leads to: step 5, step 4

4. Formation of hydroxylysyl-pyrrole cross-links
Collagen type I fibrils with hydroxylysino-5-ketonorleucine crosslinks + Collagen type I fibrils with deH-HLNL cross-links -> Collagen type I fibrils with hydroxylysyl-pyrrole cross-links
Takes place in: extracellular region
Trivalent collagen cross-links can form as pyrroles. Hydroxylysyl-Pyrrole (HL-Pyrrole) is formed when Hydroxylysino-ketonorleucine (HLKNL) reacts with hydroxylysino-norleucine (deH-HLNL) (Eyre et al. 2008). The mechanism of pyrrole cross-links has been revised to a structure based on 3-hydroxypyrrole, rather than a pyrrole lacking a hydroxyl on the ring as depicted earlier (Bailey et al. 1998).
Where:
  Collagen type I fibrils with deH-HLNL cross-links = complex of Collagen type I fibril with deH-HLNL, Collagen type I fibril
  Collagen type I fibrils with hydroxylysyl-pyrrole cross-links = complex of Collagen type I fibril with hydroxylysyl-pyrrole cross-links, 4 Collagen type I fibril
PMID: 9883973, 12211432, 1567360, 18442706

5. Formation of hydroxylysyl-pyridinoline cross-links
2 Collagen type I fibrils with hydroxylysino-5-ketonorleucine crosslinks -> Collagen type I fibrils with hydroxylysyl-pyridinoline cross-links
Takes place in: extracellular region
Hydroxylysyl-pyridinoline (HL-Pyr) is formed from three hydroxylysine residues, (HLKNL plus a further hydroxyallysine donated by a second HLKNL). It predominates in highly hydroxylated collagens such as type II collagen in cartilage.
Where:
  Collagen type I fibrils with hydroxylysyl-pyridinoline cross-links = complex of 2 Collagen type I fibril with hydroxylysyl-pyridinoline cross-links, 2 Collagen type I fibril
PMID: 1484505, 641035, 3595596

6. Formation of lysino-5-ketonorleucine cross-links
Collagen type I fibril with hydroxyallysines + Collagen type I fibril -> Collagen type I fibrils with lysino-5-ketonorleucine cross-links
Takes place in: extracellular region
In bone, cross-links are formed between telopeptide hydroxallysine residues and helical lysines (Robins & Bailey 1975). The resulting Schiff base undergoes Amadori rearrangement to form lysino-5-ketonorleucine (LKNL).
Where:
  Collagen type I fibrils with lysino-5-ketonorleucine cross-links = complex of Collagen type I fibril, Collagen type I fibril with lysino-5-ketonorleucine cross-links
PMID: 1237296
Leads to: step 7, step 8

7. Formation of lysyl-pyrrole cross-links
Collagen type I fibrils with lysino-5-ketonorleucine cross-links + Collagen type I fibrils with deH-HLNL cross-links -> Collagen type I fibrils with lysyl-pyrrole cross-links
Takes place in: extracellular region
Trivalent collagen cross-links can also form as pyrroles. Lysyl-Pyrrole (L-Pyrrole) is formed when Lysino-ketonorleucine (LKNL) reacts with Hydroxylysino-norleucine (deH-HLNL) (Eyre et al. 2008), with structures based on a 3-hydroxypyrrole, believed to be the core structure of the pyrrole cross-links in bone collagen, rather than a pyrrole lacking a hydroxyl on the ring as depicted earlier.
Where:
  Collagen type I fibrils with lysyl-pyrrole cross-links = complex of 4 Collagen type I fibril, Collagen type I fibril with lysyl-pyrrole cross-links
PMID: 12211432, 1567360, 18442706

8. Formation of lysyl-pyridinoline cross-links
Collagen type I fibrils with lysino-5-ketonorleucine cross-links + Collagen type I fibrils with hydroxylysino-5-ketonorleucine crosslinks -> Collagen type I fibrils with lysyl-pyridinoline cross-links
Takes place in: extracellular region
Lysyl-pyridinoline (L-Pyr) cross-links are formed from two hydroxylysine residues and a lysine residue (LKNL plus a further hydroxyallysine contributed by HLKNL), found mostly in calcified tissues (Bailey et al. 1998).
Where:
  Collagen type I fibrils with lysyl-pyridinoline cross-links = complex of 2 Collagen type I fibril, 2 Collagen type I fibril with lysyl-pyridinoline cross-links
PMID: 6129847

9. Formation of allysine by LOX
H2O + O2 + 2 Collagen type I fibril -> H2O2 + Collagen type I fibril with allysines + NH3
Takes place in: extracellular region
Enzyme or catalyst: Lysyl oxidases:Cu2+, protein-lysine 6-oxidase activity (EC 1.4.3.13)
Lysine residues can be converted to allysine by lysyl oxidase. In this representative reaction a single lysine residue in each collagen chain is shown as converted to allysine (Pinnell et al. 1968).
PMID: 5246001
Leads to: step 12, step 10

10. Formation of dehydro-hydroxylysino-norleucine cross-links
Collagen type I fibril with allysines + Collagen type I fibril -> Collagen type I fibrils with deH-HLNL cross-links
Takes place in: extracellular region
Allysine residues condense with hydroxylysine residues to form the aldimine dehydro-hydroxylysino-norleucine (deH-HLNL), first identified by Bailey & Peach (1968).
PMID: 5723342
Leads to: step 11

11. Formation of histidino-hydroxylysinonorleucine cross-links
Collagen type I fibril + Collagen type I fibrils with deH-HLNL cross-links -> Collagen type I fibrils with histidino-hydroxylysinoleucine cross-links
Takes place in: extracellular region
Histidino-hydroxylysinonorleucine (HHL) cross-links, formed when deH-HLNL reacts with a histidine residue, have been identified in skin and cornea (Yamauchi et al. 1987, 1996, Okada et al. 1997).
Where:
  Collagen type I fibrils with histidino-hydroxylysinoleucine cross-links = complex of Collagen type I fibril, Collagen type I fibrils with deH-HLNL cross-links
PMID: 9470928, 3624221, 8604983

12. Formation of dehydro-lysinonorleucine cross-links
Collagen type I fibril with allysines + Collagen type I fibril -> Collagen type 1 fibrils cross-linked by dehydro-lysinonorleucine crosslinks
Takes place in: extracellular region
Allysine residues can condense with lysine residues forming dehydro-lysinonorleucine (deH-LNL) cross-links. In this representative reaction, all allysine residues are shown as converted to deH-LNL though partial conversion, or conversion to other cross-linked forms is possible (Reiser et al. 1992, Bailey & Peach 1968).
Where:
  Collagen type 1 fibrils cross-linked by dehydro-lysinonorleucine crosslinks = complex of Collagen type I fibril with dehydro-lysinonorleucine, Collagen type I fibril
PMID: 5723342, 1348714

13. Collagen type IV sulfilimine cross-linking by peroxidasin
H2O2 + 2 Collagen IV -> Collagen type IV networks with sulfilimine cross-links
Takes place in: extracellular region
Enzyme or catalyst: PXDN:Br-, peroxidase activity (EC 1.11.1.7)
A recently discovered sulfilimine (S=N) bond between a methionine sulfur and hydroxylysine nitrogen reinforces the collagen IV network (Vanacore et al. 2005, 2009). Peroxidasin, an enzyme found in basement membranes, indirectly catalyzes formation of the sulfilimine bond by producing the reactive intermediates hypobromous acid from peroxide and free Br- (Bhave 2012, MacCall et al. 2014).
Where:
  Collagen IV = any of Collagen type IV alpha1.alpha1.alpha2 network, Collagen type IV alpha1.alpha2.alpha5.alpha6 network, Collagen type IV alpha3.alpha4.alpha5 network
  Collagen type IV networks with sulfilimine cross-links = any of Sulfilimine-containing collagen type IV alpha1.alpha1.alpha2 network, Sulfilimine-containing collagen type IV alpha1.alpha2.alpha5.alpha6 network, Sulfilimine-containing collagen type IV alpha3.alpha4.alpha5 network
  PXDN:Br- = complex of Br-, PXDN
  Br- = bromide
PMID: 22976969, 22842973, 15951440, 24906154, 24344311, 19729652

Participating genes (10): BMP1, LOX, LOXL1, LOXL2, LOXL3, LOXL4, PCOLCE, PXDN, TLL1, TLL2